# Salicyl alcohol
KEGG compound C02323
Also called: Saligenin; 2-Hydroxybenzyl alcohol; 2-(Hydroxymethyl)phenol

Properties:
- Formula: C7H8O2
- Exact mass: 124.0524
- Mol weight: 124.14

Reactions:
- UDP-glucose + Salicyl alcohol <=> UDP + Salicin (R03558, EC 2.4.1.172)
- Salicin 6-phosphate + H2O <=> Salicyl alcohol + beta-D-Glucose 6-phosphate (R05134, EC 3.2.1.86)

Comment:
- Same as: D05790

Cross-references:
- CAS: 90-01-7
- PubChem: 5375
- ChEBI: 16464
- PDB-CCD: SA9[PDBj]
- J-GLOBAL: J4.312E
